MNXR172255: cyanidin 3-O-glucoside 5-O-glucosyltransferase (acyl-glucose)

Reaction: Cyanidin 3-O-beta-D-glucoside + 1-O-Feruloyl-beta-D-glucose = cyanidin 3,5-di-O-beta-D-glucoside + (E)-ferulate
Not balanced or not checked.
Compounds:
- Cyanidin 3-O-beta-D-glucoside (MNXM1099725; sabiorkM:30194)
- 1-O-Feruloyl-beta-D-glucose (MNXM819705; sabiorkM:30196), C16H20O9, charge 0, SMILES COC1=C(O)C=CC(/C=C/C(=O)OC2C(O)OC(CO)C(O)C2O)=C1
- cyanidin 3,5-di-O-beta-D-glucoside (MNXM1371151; chebi:71511), C27H30O16, charge 0, SMILES [O-]C1=CC2=[O+]C(C3=CC(O)=C(O)C=C3)=C(O[C@@H]3O[C@H](CO)[C@@H](O)[C@H](O)[C@H]3O)C=C2C(O[C@@H]2O[C@H](CO)[C@@H](O)[C@H](O)[C@H]2O)=C1
- (E)-ferulate (MNXM573; chebi:29749), C10H9O4, charge -1, SMILES COC1=CC(/C=C/C(=O)[O-])=CC=C1O
EC numbers: 2.4.1.299 (cyanidin 3-O-glucoside 5-O-glucosyltransferase (acyl-glucose))

The same reaction in each source database:
- SABIO-RK 14376: Cyanidin 3-O-beta-D-glucoside + 1-O-Feruloyl-beta-D-glucose = Ferulate + Cyanin
